Genistein
Pimephales promelas, Comparative Toxicogenomics Database, MeSH D019833

Genistein binds to protein:
- ER (PMID 16398133)
